Organism: Bacillus subtilis 168
Source: DBTBS 4.1

Genes; Synonyms; Direction; Genome position; function, COG ID and conserved groups, where given
flgB; +; 1691278..1691667; COG1815N; flgB-BAC
flgC; +; 1691667..1692119; COG1558N; flgC-BAC
fliE; +; 1692130..1692450; COG1677NU; x1412-BAC
fliF; +; 1692496..1694106; COG1766NU
fliG; flaA15; +; 1694119..1695135; COG1536N; fliG-BAC
fliH; +; 1695254..1695880; COG1317NU
fliI; +; 1695877..1697193; COG1157NU
fliJ; cheF; +; 1697196..1697639; COG2882NUO
ylxF; +; 1697651..1698265; COG3334S
fliK; +; 1698278..1699741; COG3144N
ylxG; +; 1699738..1700160; COG1843N
flgE; flgG; +; 1700182..1700976; COG4786N; x1650-BAC
Bsu1630a; +; 1700312..1700527; Uncharacterized conserved protein, possibly involved in motility
fliL; +; 1701228..1701650; COG1580N
fliM; +; 1701684..1702682; COG1868N; fliM-BAC
fliY; cheD; +; 1702672..1703808; COG1776NT
cheY; cheB; +; 1703834..1704196; COG2204T; x0812-BAC-1 x0812-BAC-2
fliZ; +; 1704211..1704870; COG3190N
fliP; +; 1704863..1705528; COG1338NU
fliQ; +; 1705543..1705812; COG1987NU; x0122-BAC
fliR; +; 1705820..1706599; COG1684NU; fliR-BAC
flhB; +; 1706599..1707681; COG1377NU; x0186-BAC
flhA; +; 1707714..1709747; COG1298NU; flhA-BAC
flhF; +; 1709747..1710847; COG1419N
ylxH; +; 1710838..1711734; COG0455D
cheB; cheL; +; 1711736..1712809; COG2201NT
cheA; cheN; +; 1712815..1714833; COG0643NT
cheW; +; 1714855..1715325; COG0835NT; cheW-BAC-1 cheW-BAC-2
cheC; ylxJ; +; 1715344..1715973; COG1776NT
cheD; ylxK; +; 1715970..1716470; COG1871NT
sigD; flaB; +; 1716493..1717257; COG1191K; sigD-BAC
ylxL; +; 1717286..1717789
Operon evidence: RNAse protection assay; insertional mutagenesis; deletion of the promoter upstream of flgB
Reference: Werhane H, et al. (2004), Marquez-Magana LM & Chamberlin MJ (1994), Estacio W, et al. (1998)
Comments: Some readthrough into downstream rpsB. The terminator may be factor-dependent. Internal promoter in front of sigD.
Binding factor
Regulation; Location; Absolute position; Binding seq.(cis-element); Experimental evidence
SigA; Promoter; -44:+3; 1691170..1691216; CGAACTTCATAGACTTTATGCCTGTTATTTCTTACAATAAGCATATA
West JT, et al. (2000): PE DP, Western blot Estacio W, et al. (1998): PE
SigD; Promoter; -41:+11; 1691011..1691062; CATTTTTCTTCAAAAAGTTTCAAAAATGCCGAAAAGAAAGGAGAAAAAACAG
Gilman MZ, et al. (1984): RNA probes Estacio W, et al. (1998): PE
Spo0A; Negative; ND; ND; ND
Molle V, et al. (2003): GS CH
DegU; Negative; ND; ND; ND
Amati G, et al. (2004): RG GS
DegU; Positive; -106:-66; 1691108..1691148; CTAACAATCTAGGACTTTATACCTAGTTGCAAAATAGATAA
Tsukahara K, et al (2008): FT Kobayashi K, et al. (2010): AR HB DB GS
DegU; Positive; +115:+145; 1691328..1691356; AGCGGATATTAAGCAAAAAGTCATAACTA
Tsukahara K, et al (2008): FT Kobayashi K, et al. (2010): AR HB DB GS
SigA; Promoter; -44:+7; 1716433..1716483; ATATTCGAACTGTTAAACAAGGTGAAAAAACGATTTAATTAAGGTATTAGG
Allmansberger R (1997): PE DP

Regulated operon: fla-che
